EC 2.4.1.20, cellobiose phosphorylase (SABIO-RK enzyme)
Other names: cellobiose:phosphate alpha-D-glucosyltransferase
Class: Transferases > Glycosyltransferases > Hexosyltransferases

Reactions measured:
- Phosphate + Cellobiose <-> D-Glucose + D-Glucose 1-phosphate